(1S,6R)-2-succinyl-6-hydroxy-2,4-cyclohexadiene-1-carboxylate (cpd28162) in ModelSEED biochemistry

formula C11H10O6, charge -2, mass 240.0; SMILES O=C([O-])C=CC(=O)C1=CCC[C@@H](O)[C@H]1C(=O)[O-]; InChIKey GVYBFSDADFOMAI-SCZZXKLOSA-L

Synonyms: (1S,6R)-6-hydroxy-2-succinylcyclohexa-2,4-diene-1-carboxylate; 2-Succinyl-6-hydroxy-2,4-cyclohexadiene-1-carboxylate; 2-succinyl-6-hydroxy-2,4-cyclohexadiene-1-carboxylate

MetaCyc SUCCINYL-OH-CYCLOHEXADIENE-COOH; BiGG 2shchc

Formed in:
- 2-Oxoglutarate + H+ + Isochorismate => CO2 + Pyruvate + (1S,6R)-2-succinyl-6-hydroxy-2,4-cyclohexadiene-1-carboxylate (rxn31310, EC 2.5.1.64)
Consumed in:
- (1S,6R)-2-succinyl-6-hydroxy-2,4-cyclohexadiene-1-carboxylate => H2O + Succinylbenzoate (rxn30062)